AMP biosynthesis via de novo pathway in Pseudomonas putida (strain ATCC 47054 / DSM 6125 / CFBP 8728 / NCIMB 11950 / KT2440)

Class: Purine metabolism

Sub-pathway: AMP from IMP
Step 1 of 2: Adenylosuccinate synthetase, gene purA (PP_4889), UniProt Q88DD8, EC 6.3.4.4
  IMP + L-aspartate + GTP = N(6)-(1,2-dicarboxyethyl)-AMP + GDP + phosphate + 2 H(+) [RHEA:15753]
  Cofactors: Mg(2+)
  Location: Cytoplasm
  Evidence for the pathway: by sequence model
